Reaction: doripenem + H2O = Substituted beta-amino acid
Not balanced or not checked.

The same reaction in each source database:
- SABIO-RK: H2O + Doripenem = Substituted beta-amino acid

Names: beta-lactamase
EC numbers: 3.5.2.6 (beta-lactamase)
Source identifiers: SABIO-RK 11867
MetaNetX MNXR130867
